RHEA:75343: adenosine(in) = adenosine(out)

Participants:
- adenosine (inside): CHEBI:16335; formula C10H13N5O4, charge 0; SMILES Nc1ncnc2c1ncn2[C@@H]1O[C@H](CO)[C@@H](O)[C@H]1O
- adenosine (outside): CHEBI:16335; formula C10H13N5O4, charge 0; SMILES Nc1ncnc2c1ncn2[C@@H]1O[C@H](CO)[C@@H](O)[C@H]1O
Reaction SMILES (left to right): NC1=C2N=CN([C@@H]3O[C@H](CO)[C@@H](O)[C@H]3O)C2=NC=N1>>NC1=C2N=CN([C@@H]3O[C@H](CO)[C@@H](O)[C@H]3O)C2=NC=N1
Status: approved, transport across a membrane, chemically balanced.
Cross-references: Reactome R-HSA-109527.3; Reactome R-HSA-109529.3; Reactome R-HSA-109534.4; Reactome R-HSA-109536.4; Reactome R-HSA-727740.3; Reactome R-HSA-727749.3; Reactome R-HSA-727767.3; Reactome R-HSA-727768.3

Enzymes curated in Swiss-Prot (18 proteins, 9 organisms):
- Crithidia fasciculata: AT1, Adenosine transporter 1 (J9UD11; experimental; PMID:24120444); Nucleoside transporter 1 (Q9GTP5; experimental; PMID:15694482, PMID:20037157, PMID:24120444)
- Homo sapiens (Human): SLC29A2, Equilibrative nucleoside transporter 2 (Q14542; physiological direction left-to-right and right-to-left; experimental; PMID:10722669, PMID:12527552); SLC29A4, Equilibrative nucleoside transporter 4 (Q7RTT9; physiological direction left-to-right and right-to-left; experimental; PMID:16873718, PMID:20592246, PMID:31537831); SLC29A1, Equilibrative nucleoside transporter 1 (Q99808; experimental; PMID:10722669, PMID:12527552, PMID:14759222, PMID:15037197, PMID:17379602, PMID:26406980, PMID:27995448, PMID:39737929, PMID:8986748); SLC29A3, Equilibrative nucleoside transporter 3 (Q9BZD2; experimental; PMID:15701636, PMID:19164483, PMID:20595384, PMID:28729424, PMID:41476938)
- Mus musculus (Mouse): Slc29a2, Equilibrative nucleoside transporter 2 (Q61672; physiological direction left-to-right and right-to-left; by similarity); Slc29a4, Equilibrative nucleoside transporter 4 (Q8R139; physiological direction left-to-right and right-to-left; experimental; PMID:16873718); Slc29a3, Equilibrative nucleoside transporter 3 (Q99P65; experimental; PMID:15701636, PMID:22174130); Slc29a1, Equilibrative nucleoside transporter 1 (Q9JIM1; by similarity)
- Plasmodium berghei (strain Anka): NT1, Nucleoside transporter 1 (A0A509AYF4; physiological direction right-to-left; experimental; PMID:27048953)
- Plasmodium falciparum (isolate 3D7): NT1, Nucleoside transporter 1 (Q8IDM6; experimental; PMID:10744765, PMID:10861212, PMID:16751273, PMID:18639591, PMID:25602169, PMID:31876139, PMID:38113238)
- Plasmodium vivax (strain Salvador I): NT1, Nucleoside transporter 1 (A5K8B0; physiological direction right-to-left; experimental; PMID:26862473)
- Rattus norvegicus (Rat): Slc29a1, Equilibrative nucleoside transporter 1 (O54698; experimental; PMID:17379602); Slc29a2, Equilibrative nucleoside transporter 2 (O54699; physiological direction left-to-right and right-to-left; by similarity); Slc29a3, Equilibrative nucleoside transporter 3 (Q80WK7; by similarity)
- Bos taurus (Bovine): SLC29A3, Equilibrative nucleoside transporter 3 (A1A4N1; by similarity)
- Escherichia coli (strain K12): punC, Purine nucleoside transporter (P37597; curator inference; PMID:32994326, PMID:34413462)

Literature: PMID:19164483, PMID:10722669, PMID:16873718, PMID:10861212, PMID:18639591, PMID:31537831
